ESR1 (estrogen receptor 1)
Signalling relations curated in SPIKE. Organism: Homo sapiens.

- Member of: ER-4ICD (complex)
- Upstream: E2F5 inhibits (-) ESR1 by transcription regulation. Generated from Curie catalysis cre991 and reaction () [Calzone 2008, PMID 18319725]
- Upstream: ATAD2 activates (+) the regulation of MYC by ESR1, acting on ESR1 [Zou 2007, PMID 17998543]
- Upstream: ATAD2 activates (+) ESR1 [Zou 2007, PMID 17998543]
- Upstream: mir-221 inhibits (-) ESR1 [Zhao 2008, PMID 18790736]
- Upstream: E2F4 inhibits (-) ESR1 by transcription regulation. Generated from Curie catalysis cre1118 and reaction () [Calzone 2008, PMID 18319725]
- Upstream: MIR221 inhibits (-) ESR1. quantitative RT-PCR [Zhao 2008, PMID 18790736]
- Upstream: MIR222 inhibits (-) ESR1. quantitative RT-PCR [Zhao 2008, PMID 18790736]
- Upstream: DDX17 activates (+) ESR1 by transcription regulation [Wortham 2009, PMID 19718048]
- Upstream: PRMT6 activates (+) ESR1 [Harrison 2010, PMID 20047962]
- Upstream: MIR20B inhibits (-) ESR1. Luciferase activity assay [Castellano 2009, PMID 19706389]
- Upstream: MIR18A inhibits (-) ESR1. Luciferase activity assay [Loven 2010, PMID 20080637]
- Upstream: MIR193B inhibits (-) ESR1. Luciferase activity assay [Leivonen 2009, PMID 19684618]
- Upstream: MIR302C inhibits (-) ESR1. Luciferase activity assay [Leivonen 2009, PMID 19684618]
- Upstream: MIR19A inhibits (-) ESR1. Luciferase activity assay [Loven 2010, PMID 20080637]
- Upstream: MIR22 inhibits (-) ESR1. Luciferase activity assay [Xiong 2010, PMID 20180843] [McManus 2008, PMID 18347104]
- Upstream: MTA1 inhibits (-) ESR1 by transcription regulation [Mazumdar 2001, PMID 11146623]
- Upstream: MPG inhibits (-) ESR1 by transcription regulation [Kovtun 2007, PMID 17129768]
- Upstream: TDG activates (+) ESR1 by physical interaction [Kovtun 2007, PMID 17129768]
- Upstream: TXN activates (+) ESR1 [Lukosz 2009, PMID 19737086]
- Upstream: FOXM1 activates (+) ESR1 by transcription regulation [Madureira 2006, PMID 16809346]
- Upstream: FOXM1 regulates (effect not stated) ESR1 by transcription regulation [Madureira 2006, PMID 16809346]
- Upstream: ABL1 activates (+) ESR1 by phosphorylation [Colicelli 2010, PMID 20841568] [He 2010, PMID 20101225]
- Upstream: ERBB4 activates (+) the regulation of CXCL12 by ESR1 by transcription regulation, acting on ESR1 [Zhu 2006, PMID 16912174]
- Upstream: ERBB4 activates (+) the regulation of PGR by ESR1 by transcription regulation, acting on ESR1 [Zhu 2006, PMID 16912174]
- Upstream: MIR206 inhibits (-) ESR1 [Adams 2007, PMID 17312270] [Leivonen 2009, PMID 19684618]
- Upstream: SETD7 activates (+) ESR1 by methylation [Sims 2008, PMID 18784729]
- Upstream: FOXO3 activates (+) ESR1 by transcription regulation [Guo 2004, PMID 15367686]
- Upstream: FOXO3 regulates (effect not stated) ESR1 by transcription regulation [Haedo 2006, PMID 16807346]
- Downstream: ESR1 inhibits (-) MIR16-2. Activated ERalpha attenuated the processing of primary miRNAs into pre-miRNAs through estrogen-dependent association with the Drosha complex [Yamagata 2009, PMID 19854141]
- Downstream: ESR1 inhibits (-) MIR125A. miRNA maturation is hormonally suppressed by activated ERa through its association with the Drosha complex [Yamagata 2009, PMID 19854141]
- Downstream: ESR1 inhibits (-) MIR143 [Suzuki 2011, PMID 20876186] [Yamagata 2009, PMID 19854141]
- Downstream: ESR1 activates (+) WNT4 by transcription regulation [Miyakoshi 2009, PMID 20126574]
- Downstream: ESR1 inhibits (-) Foxos by physical interaction, acting on FOXO1 [van der Vos 2008, PMID 18391971]
- Downstream: ESR1 activates (+) CXCL12 by transcription regulation [Zhu 2006, PMID 16912174]
- Downstream: ESR1 activates (+) PGR by transcription regulation [Zhu 2006, PMID 16912174]
- Downstream: ESR1 regulates (effect not stated) CRH by transcription regulation [Vamvakopoulos 1993, PMID 8408641]
- Downstream: ESR1 regulates (effect not stated) GAL by transcription regulation [Howard 1997, PMID 9348190]
- Downstream: ESR1 regulates (effect not stated) OXT by transcription regulation [Beekman 1994, PMID 8076833]
- Downstream: ESR1 regulates (effect not stated) GREB1 by transcription regulation [Ghosh 2000, PMID 11103799]
- Downstream: ESR1 activates (+) CCND1 by transcription regulation [Altucci 1996, PMID 8649771]
- Downstream: ESR1 activates (+) MYC by transcription regulation [Dubik 1987, PMID 3677090]
- Downstream: ESR1 activates (+) EBAG9 by transcription regulation [Watanabe 1998, PMID 9418891]
- Downstream: ESR1 activates (+) TFF1 by transcription regulation [Brown 1984, PMID 6593703]
- Downstream: ESR1 activates (+) XBP1 by transcription regulation [Wang 2004, PMID 14605097] [Watanabe 2002, PMID 12047351]
- Downstream: ESR1 activates (+) EEIG1 by transcription regulation [Wang 2004, PMID 14605097]
- Downstream: ESR1 activates (+) KRT8 by transcription regulation [Wang 2004, PMID 14605097]
- Downstream: ESR1 activates (+) HSPA8 by transcription regulation [Charpentier 2000, PMID 11085516]
- Downstream: ESR1 activates (+) NME1 by transcription regulation [Charpentier 2000, PMID 11085516]
- Downstream: ESR1 activates (+) HSPD1 by transcription regulation [Charpentier 2000, PMID 11085516]
- Downstream: ESR1 activates (+) SLC2A1 by transcription regulation [Wang 2004, PMID 14605097]
- Downstream: ESR1 activates (+) B4GALT1 by dephosphorylation [Wang 2004, PMID 14605097]
- Downstream: ESR1 activates (+) IGFBP4 by transcription regulation [Wang 2004, PMID 14605097]
- Downstream: ESR1 activates (+) TSKU by transcription regulation [Charpentier 2000, PMID 11085516]
- Downstream: ESR1 activates (+) GATA3 by transcription regulation [Hoch 1999, PMID 10096242]
- Downstream: ESR1 activates (+) AFG3L1P by transcription regulation [Wang 2004, PMID 14605097]
- Downstream: ESR1 activates (+) CTSD by transcription regulation [Elangovan 1980, PMID 6771293]
- Downstream: ESR1 activates (+) RARA by transcription regulation [Lagani?re 2005, PMID 15831516]
- Interacts with: NCOR1 (IP) [PMID 16713569]; CHD9 (Y2H) [PMID 17145710]; MTA1 [PMID 18451880]; FOXO4 [PMID 11435445]; SHC1 (IP) [PMID 16713569]; MTA2 [PMID 18451880]; MAP3K1 [PMID 15556606]; BTF3 (Y2H) [PMID 18025262]; STAT5A [PMID 15304355]; SMARCD1 [PMID 12917342]; SMARCA4 [PMID 18451880]; TBP (IP) [PMID 16713569]; TP53 (IP) [PMID 16713569]; AR (IP) [PMID 16713569]; ASH2L (Y2H) [PMID 17145710]; EP300 (IP) [PMID 16713569]; TADA3 (IP) [PMID 16713569]; PAGR1 [PMID 19039327]; WDR5B (Y2H) [PMID 17145710]; SMAD4 [PMID 11555647]; SMAD3 [PMID 11555647]; SMAD2 [PMID 11555647]; MDM2 (IP) [PMID 16713569]; BRCA1 (IP) [PMID 11244506, 15674350, 16713569]; JUN (IP) [PMID 16713569]
- Interacts with: RBBP5 (Y2H) [PMID 17145710]; PSMB9 [PMID 16957778]; GRIP1 [PMID 17545996]; PTPN1 [PMID 7539106]; PTPN6 [PMID 7539106]; NCOA3 (IP) [PMID 11353774, 16713569]; PPP5C (Y2H) [PMID 14764652]; PPP1CC (Y2H) [PMID 17145710]; NCOA6 (Y2H) [PMID 10866662, 17145710]; KMT2D (Y2H) [PMID 16603732, 17145710]; PRMT2 (Y2H) [PMID 17145710]; ZBTB16 [PMID 14521715]; PIK3R1 (IP) [PMID 16713569]; NCOA1 (IP) [PMID 16713569, 16957778]; PNRC2 [PMID 11574675]; BFAR (IP) [PMID 17333335]; DDX5 [PMID 12738788]; EGFR (IP) [PMID 16713569, 17284441]; SAFB2 [PMID 12660241]; CUEDC2 (IP) [PMID 17347654]; MTA3 [PMID 18451880]; CHD3 [PMID 18451880]; ALG1 (IP) [PMID 12039952]; GADD45G (IP) [PMID 16713569]; FOXO1 (Y2H) [PMID 11353774, 11435445, 17145710]
- Interacts with: FOXO3 [PMID 18312651]